6-acetamido-2-oxohexanoate + NAD(+) + H2O = 5-acetamidopentanoate + CO2 + NADH + H(+)
Rhea reaction RHEA:42508

Participants:
- 6-acetamido-2-oxohexanoate: CHEBI:79192; formula C8H12NO4, charge -1; SMILES CC(=O)NCCCCC(=O)C(=O)[O-]
- NAD(+) [NAD(1−)]: CHEBI:57540; formula C21H26N7O14P2, charge -1; SMILES NC(=O)c1ccc[n+]([C@@H]2O[C@H](COP(=O)([O-])OP(=O)([O-])OC[C@H]3O[C@@H](n4cnc5c(N)ncnc54)[C@H](O)[C@@H]3O)[C@@H](O)[C@H]2O)c1
- H2O [water]: CHEBI:15377; formula H2O, charge 0; SMILES O
- 5-acetamidopentanoate: CHEBI:79193; formula C7H12NO3, charge -1; SMILES CC(=O)NCCCCC(=O)[O-]
- CO2 [carbon dioxide]: CHEBI:16526; formula CO2, charge 0; SMILES O=C=O
- NADH [NADH(2−)]: CHEBI:57945; formula C21H27N7O14P2, charge -2; SMILES NC(=O)C1=CN([C@@H]2O[C@H](COP(=O)([O-])OP(=O)([O-])OC[C@H]3O[C@@H](n4cnc5c(N)ncnc54)[C@H](O)[C@@H]3O)[C@@H](O)[C@H]2O)C=CC1
- H(+) [hydron]: CHEBI:15378; formula H, charge 1; SMILES [H+]
Reaction SMILES (left to right): CC(=O)NCCCCC(=O)C(=O)[O-].NC(=O)C1=CC=C[N+]([C@@H]2O[C@H](COP(=O)([O-])OP(=O)([O-])OC[C@H]3O[C@@H](N4C=NC5=C4N=CN=C5N)[C@H](O)[C@@H]3O)[C@@H](O)[C@H]2O)=C1.[H]O[H]>>CC(=O)NCCCCC(=O)[O-].O=C=O.NC(=O)C1=CN([C@@H]2O[C@H](COP(=O)([O-])OP(=O)([O-])OC[C@H]3O[C@@H](N4C=NC5=C4N=CN=C5N)[C@H](O)[C@@H]3O)[C@@H](O)[C@H]2O)C=CC1.[H+]
Status: approved, chemically balanced.
Cross-references: MetaCyc KETAMID-RXN; KEGG R04142
